MNXR133551: glycogen phosphorylase

Reaction: alpha-D-glucose 1-phosphate + alpha-1,4-(2-Deoxyglucosyl)-(glucose)4 = alpha-1,4-(2-Deoxyglucosyl)-(glucose)5 + phosphate
Not balanced or not checked.
EC numbers: 2.4.1.1 (glycogen phosphorylase)

The same reaction in each source database:
- SABIO-RK 7925: alpha-D-Glucose 1-phosphate + alpha-1,4-(2-Deoxyglucosyl)-(glucose)4 = Phosphate + alpha-1,4-(2-Deoxyglucosyl)-(glucose)5
